Relations of Homo sapiens FHL2 in Comparative Toxicogenomics Database, through Pathway Commons
Pathway Commons computed the links between genes from records about chemicals. Many just mean that two genes share a chemical or a treatment in the cited papers.

FHL2 changes the state of MAPK1 [PMID 19815066]; MAPK3 [PMID 19815066].
FHL2 controls expression of CDKN1A [PMID 17682292]; PTEN [PMID 19815066].
FHL2 has its expression controlled by EGF [PMID 24758408]; ESR1 [PMID 19059307]; ESR2 [PMID 19059307, 20884965]; IGF1R [PMID 29330302]; INSR [PMID 29330302]; PPARA [PMID 19710929, 20110263].
FHL2 has its state changed by ADIPOQ [PMID 15666801, 19081562]; AKR1C3 [PMID 15666801, 19010312, 20036328]; AQP7 [PMID 11972053, 32406909]; AQP9 [PMID 11972053, 19341753, 32406909]; AS3MT [PMID 28537708, 32406909]; BMP15 [PMID 15666801, 22366471]; BMP2 [PMID 15666801, 23313114]; CGA [PMID 15666801, 19501113, 20378682, 22451503]; CGB3 [PMID 8263139, 15666801, 18191855, 19368227, 20130263, 22429990 and 2 more]; CGB5 [PMID 8263139, 15666801, 18191855, 19368227, 20130263, 22429990 and 2 more]; CGB8 [PMID 8263139, 15666801, 18191855, 19368227, 20130263, 22429990 and 2 more]; COMT [PMID 15288375, 15666801]; CTSL [PMID 23968587, 32406909]; CYP19A1 [PMID 9435150, 15666801, 16024248, 16030167, 16054388, 16569475 and 4 more]; CYP1A1 [PMID 15666801, 31374317]; CYP2C19 [PMID 9714305, 15666801]; ESR1 [PMID 15666801, 16061840]; ESRRA [PMID 15666801, 20351196]; FGF8 [PMID 15666801]; FGF9 [PMID 15666801, 22798350]; FSHB [PMID 8263139, 15666801, 17028438, 18535249, 19081562, 19501113 and 12 more]; GDF9 [PMID 15666801, 22366471]; GSTO1 [PMID 16930657, 32406909]; HSD17B1 [PMID 15666801, 16054388, 18855374]; HSD17B12 [PMID 15666801, 16166196, 17280614, 17641292].
FHL2 has its state changed by HSD17B2 [PMID 15666801, 16054388]; HSD17B4 [PMID 15666801, 16054388]; HSD17B7 [PMID 15666801, 16054388]; IGF1 [PMID 15666801, 17656051, 19081562, 21239528, 21315524, 22798350 and 2 more]; IGF2 [PMID 15666801, 24055520]; LHB [PMID 8263139, 15666801, 19394185, 23433069]; NAMPT [PMID 15666801, 23315983]; PNP [PMID 12928150, 19248796, 32406909]; PRL [PMID 2943108, 12650681, 15666801]; SLCO1B1 [PMID 16479312, 32406909]; SULT1E1 [PMID 15666801]; TGFB1 [PMID 15666801, 18635743]; TNF [PMID 15666801, 16030167].
FHL2 is affected by 17alpha-ethynylestradiol [PMID 17555576, 20170705]; 17beta-estradiol [PMID 14699072, 15666801, 19484750, 19619570, 20106945, 20660070 and 4 more]; 2,2',4,4'-Tetrabromodiphenyl ether [PMID 19095052]; 2,3,7,8-tetrachlorodibenzodioxine [PMID 19619570, 21570461, 22298810, 33387578, 34747641]; 2-methylcholine [PMID 21179406]; 4,4'-sulfonyldiphenol [PMID 31601247]; 5-aza-2'-deoxycytidine [PMID 17330099]; 8-Br-cAMP [PMID 22079614]; Arsenic Trioxide [PMID 26705709]; Bisphenol B [PMID 34186270]; Copper [PMID 20971185]; Delta(9)-tetrahydrocannabinol [PMID 29691375]; Lactic Acid [PMID 30851411]; N(alpha)-methyl-L-tryptophan [PMID 31054353]; N-Nitrosopyrrolidine [PMID 32234424]; Resveratrol [PMID 19167446]; Silver [PMID 28959546]; aflatoxin B1 [PMID 20106945, 22100608, 27153756, 33354967]; aldehyde [PMID 25014914]; all-trans-retinoic acid [PMID 23724009]; arsenite(3-) [PMID 32406909]; benzo[a]pyrene [PMID 22316170, 27901495, 32234424]; bis(2-ethylhexyl) phthalate [PMID 31163220]; bisphenol A [PMID 20170705, 25181051, 29275510, 31601247, 37567409]; bisphenol F [PMID 34186270].
FHL2 is affected by butanal [PMID 26079696]; cadmium atom [PMID 24284285]; calcitriol [PMID 21592394]; carbamazepine [PMID 25979313]; chloropicrin [PMID 26352163]; cobalt dichloride [PMID 19376846]; copper(II) sulfate [PMID 19549813]; coumestrol [PMID 19167446]; crocidolite asbestos [PMID 17331233]; cyclosporin A [PMID 20106945, 25562108, 27989131]; cylindrospermopsin [PMID 24921660]; daidzein [PMID 27424125]; daidzein 7-O-beta-D-glucoside [PMID 27424125]; dexamethasone [PMID 25047013]; diethylstilbestrol [PMID 19371625, 26865669, 36621641]; disodium selenite [PMID 24383545]; doxorubicin [PMID 25896364, 28940058, 29803840]; estrone [PMID 26865669]; ethyl methanesulfonate [PMID 23649840]; etoposide [PMID 29397400]; formaldehyde [PMID 23649840]; fulvestrant [PMID 26865669, 31601247]; genistein [PMID 20884965, 23019147, 26865669, 27424125]; genistein 7-O-beta-D-glucoside [PMID 27424125]; glycidyl methacrylate [PMID 36641056].
FHL2 is affected by glycitein [PMID 27424125]; glycitin [PMID 27424125]; hexestrol [PMID 26865669]; hydrogen peroxide [PMID 20044591]; ivermectin [PMID 32959892]; leflunomide [PMID 28988120]; menadione [PMID 20044591]; mestranol [PMID 26865669]; methyl methanesulfonate [PMID 23649840]; methylarsonous acid [PMID 24625837]; methylmercury chloride [PMID 28001369]; paracetamol [PMID 29067470, 33387578]; pentanal [PMID 26079696]; perfluorononanoic acid [PMID 32588087]; perfluorooctanoic acid [PMID 25868421]; phenobarbital [PMID 19159669]; pirinixic acid [PMID 19710929]; potassium dichromate [PMID 23718831]; progesterone [PMID 20660070]; propanal [PMID 26079696]; raloxifene hydrochloride [PMID 14699072, 19059307, 26865669]; rotenone [PMID 29955902, 33512557]; sodium arsenite [PMID 25879800, 28589171, 34032870]; sulforaphane [PMID 31838189]; sulindac [PMID 11906190].
FHL2 is affected by sunitinib [PMID 31533062]; tamoxifen [PMID 14699072, 17555576, 19059307]; tert-butyl hydroperoxide [PMID 15336504]; testosterone [PMID 17975004, 21592394]; triclosan [PMID 30510588]; tris(2-butoxyethyl) phosphate [PMID 29024780]; valproic acid [PMID 23179753, 25192806, 25979313, 29154799, 29501571]; vorinostat [PMID 17330099]; zoledronic acid [PMID 24714768].
FHL2 is in a complex with ESR1; G3BP1.